MIR3659 (Homo sapiens): relations recorded in Comparative Toxicogenomics Database

MIR3659 is affected by 4,4'-sulfonyldiphenol [PMID 31601247]; cyclosporin A [PMID 27989131].